Enzomenib (USAN/INN)
KEGG drug D13193

## Properties
Formula: C33H43FN6O3
Exact mass: 590.3381
Mol weight: 590.73

## Efficacy
Antineoplastic, Menin-MLL interaction inhibitor

## Targets
MEN1

## Pathways of the targets
Transcriptional misregulation in cancer (hsa05202)

## Classification
Target-based classification of drugs > Not elsewhere classified > Cellular process > Chromatin > MEN1

## Comment
Treatment of acute leukemia
Chemical structure group: DG03370

## Cross-references
CAS: 2412555-70-3
PubChem: 520621154
